Organism: Bacillus pumilus (strain SAFR-032)

Sub-pathway: L-seryl-tRNA(Sec) from L-serine and tRNA(Sec)
Step 1 of 1: Serine--tRNA ligase, gene serS (BPUM_0509), UniProt A8FAD7, EC 6.1.1.11
  tRNA(Ser) + L-serine + ATP = L-seryl-tRNA(Ser) + AMP + diphosphate + H(+) [RHEA:12292]
  tRNA(Sec) + L-serine + ATP = L-seryl-tRNA(Sec) + AMP + diphosphate + H(+) [RHEA:42580]
  Location: Cytoplasm
  Evidence for the pathway: by sequence model

Pathway: selenocysteinyl-tRNA(Sec) biosynthesis (aminoacyl-trna biosynthesis) in Bacillus pumilus (strain SAFR-032).
